Relations of Homo sapiens EBPL in Comparative Toxicogenomics Database, through Pathway Commons
Gene-to-gene relations here were derived automatically, often by joining two papers through a shared chemical. They need not mean that one gene acts on the other.

EBPL has its expression controlled by TGFB1 [PMID 30165855].
EBPL is affected by 17beta-estradiol [PMID 30165855]; CGP 52608 [PMID 28238834]; N(alpha)-methyl-L-tryptophan [PMID 31054353]; all-trans-retinoic acid [PMID 33167477]; aristolochic acid A [PMID 33212167]; benzo[a]pyrene [PMID 20064835, 27901495]; cisplatin [PMID 27594783]; disodium selenite [PMID 18175754]; entinostat [PMID 27188386]; formaldehyde [PMID 23649840]; gallic acid [PMID 34408198]; methyl methanesulfonate [PMID 23649840]; paracetamol [PMID 29067470]; temozolomide [PMID 31758290]; urethane [PMID 28818685]; valproic acid [PMID 23179753].
EBPL is in a complex with RORA.